Flagellar hook-basal body complex protein FliE (fliE, b1937, UniProt P0A8T5)

Organism: Escherichia coli K-12 MG1655
General function: bacterial-type flagellum-dependent cell motility

Gene Ontology:
Function: bacterial-type flagellum basal body; bacterial-type flagellum-dependent cell motility; motor activity; structural molecule activity